AKR1C1 (Aldo-keto reductase family 1 member C1, Q04828), Homo sapiens

Lipid metabolism enzyme curated in SwissLipids (SLP:000000802). Curated reactions: 18.

1. 17beta-hydroxy-5alpha-androstan-3-one + NADPH + H(+) => 5alpha-androstane-3alpha,17beta-diol + NADP(+) (RHEA:42118)
2. 17beta-hydroxy-5alpha-androstan-3-one + NADH + H(+) => 5alpha-androstane-3alpha,17beta-diol + NAD(+) (RHEA:42006)
3. estrone + NADPH + H(+) => 17beta-estradiol + NADP(+) (RHEA:24618)
4. estrone + NADH + H(+) => 17beta-estradiol + NAD(+) (RHEA:24614)
5. progesterone + NADPH + H(+) => (20S)-hydroxypregn-4-en-3-one + NADP(+) (RHEA:42114)
6. progesterone + NADH + H(+) => (20S)-hydroxypregn-4-en-3-one + NAD(+) (RHEA:42110)
7. 5alpha-androstane-3alpha,17beta-diol + NADP(+) => androsterone + NADPH + H(+) (RHEA:42158)
8. androsterone + NADP+ => 5alpha-androstane-3,17-dione + NADPH + H+ (RHEA:20378)
9. 17beta-estradiol + NADP+ => estrone + H+ + NADPH (RHEA:24617)
10. 17beta-estradiol + NAD+ => NADH + estrone + H+ (RHEA:24613)
11. (20S)-20-hydroxypregn-4-en-3-one + NADP+ => NADPH + H+ + progesterone (RHEA:42113)
12. NAD+ + (20S)-20-hydroxypregn-4-en-3-one => progesterone + H+ + NADH (RHEA:42109)
13. NADP+ + testosterone => NADPH + H+ + androstenedione (RHEA:14982)
14. NADP+ + 20alpha-hydroxy-5beta-pregnan-3-one => 5beta-pregnan-3,20-dione + H+ + NADPH (RHEA:42169)
15. 17beta-hydroxy-5alpha-androstan-3-one + NADPH + H(+) => 5alpha-androstane-3beta,17beta-diol + NADP(+) (RHEA:16299)
16. 5alpha-dihydrotestosterone sulfate + NADPH + H(+) => (3beta,5alpha,17beta)-3-hydroxyandrostan-17-yl sulfate + NADP(+) (RHEA:53122)
17. 5alpha-androstane-3alpha,17beta-diol + NAD(+) => 3alpha-hydroxy-5alpha-androstan-17-one + H(+) + NADH (RHEA:42125)
18. androsterone + NADPH + H+ => 5alpha-androstane-3alpha,17beta-diol + NADP+ (RHEA:42157)